Organism: Salmonella arizonae (strain ATCC BAA-731 / CDC346-86 / RSK2980)

Sub-pathway: GMP from guanine
Step 1 of 1: Xanthine-guanine phosphoribosyltransferase, gene gpt (SARI_02695), UniProt A9MNR9, EC 2.4.2.-, 2.4.2.22
  guanine + 5-phospho-alpha-D-ribose 1-diphosphate => GMP + diphosphate [RHEA:25424]
  xanthine + 5-phospho-alpha-D-ribose 1-diphosphate => XMP + diphosphate [RHEA:10800]
  hypoxanthine + 5-phospho-alpha-D-ribose 1-diphosphate => IMP + diphosphate [RHEA:17973]
  Cofactors: Mg(2+)
  Location: Cell inner membrane; Peripheral membrane protein
  Evidence for the pathway: by sequence model

Pathway: GMP biosynthesis via salvage pathway (purine metabolism) in Salmonella arizonae (strain ATCC BAA-731 / CDC346-86 / RSK2980).
